Tacr3
Organism: Mus musculus
Protein name: Neuromedin-K receptor

Ligands in cell-cell communication lists:
Tac2: listed by Baccin 2020, Cain 2020, CellChatDB v2, CellTalkDB, ConnectomeDB2025, LIANA mouse consensus, NeuronChatDB, NicheNet v1, Skelly 2018; TAC signalling; secreted signaling; KEGG: mmu04080; Neuropeptide; inferred from the human pair; secreted ligand; curators' verdict: not expressed; PMID 20800582, 10189055, 1312036, 8990205, 9190866, 7557266, 2176308, 11226387, 10866201
Tac1 (Protachykinin-1): listed by Baccin 2020, Cain 2020, CellTalkDB, ConnectomeDB2025, LIANA mouse consensus, NicheNet v1, OmniPath ligrecextra, Skelly 2018; inferred from the human pair; stimulation; secreted ligand; curators' verdict: not expressed; PMID 16563219, 11226387, 9272936, 1312036, 10189055, 9190866, 8990205, 7557266, 2176308, 10866201
Tac4 (Tachykinin-4): listed by Baccin 2020, Cain 2020, ConnectomeDB2025, NicheNet v1, OmniPath ligrecextra, Skelly 2018; inferred from the human pair; secreted ligand; curators' verdict: not expressed; PMID 11786503
Agt (Angiotensinogen): listed by NicheNet v1; predicted
Anxa1 (Annexin A1): listed by NicheNet v1; predicted
App (Amyloid-beta precursor protein): listed by NicheNet v1; predicted
Avp (Vasopressin-neurophysin 2-copeptin): listed by NicheNet v1; predicted
Cck (Cholecystokinin): listed by NicheNet v1; predicted
Edn1 (Endothelin-1): listed by NicheNet v1; predicted
Edn2 (Endothelin-2): listed by NicheNet v1; predicted
Edn3 (Endothelin-3): listed by NicheNet v1; predicted
F2 (Prothrombin): listed by NicheNet v1; predicted
Gast (Gastrin): listed by NicheNet v1; predicted
Gcg (Pro-glucagon): listed by NicheNet v1; predicted
Ghrl (Appetite-regulating hormone): listed by NicheNet v1; predicted
Gnrh1 (Progonadoliberin-1): listed by NicheNet v1; predicted
Grp (Gastrin-releasing peptide): listed by NicheNet v1; predicted
Hcrt (Hypocretin neuropeptide precursor): listed by NicheNet v1; predicted
Kiss1 (Metastasis-suppressor KiSS-1): listed by NicheNet v1; predicted
Kng1 (Kininogen-1): listed by NicheNet v1; predicted
Nmb (Neuromedin-B): listed by NicheNet v1; predicted
Nms (Neuromedin-S): listed by NicheNet v1; predicted
Nmu (Neuromedin-U): listed by NicheNet v1; predicted
Npff (Pro-FMRFamide-related neuropeptide FF): listed by NicheNet v1; predicted
Nps (Neuropeptide S): listed by NicheNet v1; predicted
Nts (Neurotensin/neuromedin N): listed by NicheNet v1; predicted
Oxt (Oxytocin-neurophysin 1): listed by NicheNet v1; predicted
Pmch (Pro-MCH): listed by NicheNet v1; predicted
Prok1 (Prokineticin-1): listed by NicheNet v1; predicted
Prok2 (Prokineticin-2): listed by NicheNet v1; predicted
Qrfp (Orexigenic neuropeptide QRFP): listed by NicheNet v1; predicted
Saa1 (Serum amyloid A-1 protein): listed by NicheNet v1; predicted
Tac3 (Tachykinin-3): listed by OmniPath ligrecextra; stimulation; PMID 7557266, 2176308, 8990205, 11226387, 10189055, 1312036, 9190866, 10866201
Trh (Pro-thyrotropin-releasing hormone): listed by NicheNet v1; predicted
Uts2 (Urotensin-2): listed by NicheNet v1; predicted
Uts2b (Urotensin-2B): listed by NicheNet v1; predicted
Xcl1 (Lymphotactin): listed by NicheNet v1; predicted